flunixin
Rattus norvegicus, Comparative Toxicogenomics Database, MeSH C014557

Flunixin results in decreased activity of protein:
- Ptgs1 (PMID 12967936)
